Organism: Homo sapiens
Source: DisGeNet, disease

Members (2):
ADGRG2, CFTR

Category: Congenital bilateral aplasia of vas deferens